MNXR132793: beta-glucuronidase

Reaction: H(+) (MNXM1) + 4-nitrophenol (MNXM526) + aldehydo-D-xylose (MNXM734573) = 4-nitrophenyl beta-D-xyloside (MNXM66248) + H2O (WATER)
Mass and charge balanced.
Compounds:
- H(+) (MNXM1; mnx:PROTON), H, charge 1, SMILES [H+]
- 4-nitrophenol (MNXM526; chebi:57917), C6H4NO3, charge -1, SMILES O=[N+]([O-])C1=CC=C([O-])C=C1
- aldehydo-D-xylose (MNXM734573; chebi:15936), C5H10O5, charge 0, SMILES O=C[C@H](O)[C@@H](O)[C@H](O)CO
- 4-nitrophenyl beta-D-xyloside (MNXM66248; chebi:90148), C11H13NO7, charge 0, SMILES O=[N+]([O-])C1=CC=C(O[C@@H]2OC[C@@H](O)[C@H](O)[C@H]2O)C=C1
- H2O (WATER; mnx:WATER), H2O, charge 0, SMILES [H]O[H]
EC numbers: 3.2.1.31 (beta-glucuronidase); 3.2.1.37 (xylan 1,4-beta-xylosidase); 3.2.1.55 (non-reducing end alpha-L-arabinofuranosidase)

The same reaction in each source database:
- SABIO-RK 6561: H2O + p-Nitrophenyl-beta-D-xylopyranoside = D-Xylose + p-Nitrophenol
